Caption: Artificial l-theanine biosynthetic pathways mediated by transaminase (TA) or alanine decarboxylase (AlaDC) in E. coli. l-Theanine is synthesized via the TA-utilizing pathway (orange and blue) or the AlaDC-utilizing pathway (green and blue). In the TA pathway, acetaldehyde is supplied by acetyl-CoA via EutE, and subsequently, PpTA catalyzes the transamination reaction that converts acetaldehyde to ethylamine. The amino donor l-alanine (Ala) is regenerated by Bacillus subtilis 168 alanine dehydrogenase (BsAld). In the AlaDC pathway, pyruvate is converted to Ala through the reaction catalyzed by BsAld, and Ala is decarboxylated to produce ethylamine via CsAlaDC. Finally, l-theanine is synthesized from ethylamine and l-glutamate (Glu) via γ-glutamylmethylamide synthetase (GMAS) in both pathways. Genes, their products, and their species of origin are as follows: eutE, acetaldehyde dehydrogenase, E. coli; PpTA, transaminase, Pseudomonas putida; BsAld, alanine dehydrogenase, Bacillus subtilis; CsAlaDC, alanine decarboxylase, Camelia sinensis; GMAS, γ-glutamylmethylamide synthetase; gdhA, glutamate dehydrogenase, E. coli; and gltA, citrate synthase, E. coli. TCA, tricarboxylic acid.
Paper: Production of l-Theanine by Escherichia coli in the Absence of Supplemental Ethylamine. Ryota Hagihara, et al. Appl Environ Microbiol. 2021 Jun;87(11):e00031-21. PMC8208135, F1
Pathway figure: Production of l-Theanine by Escherichia coli in the Absence of Supplemental Ethylamine
